Programmed cell death and cell engulfment
Organism: Caenorhabditis elegans. WikiPathways WP2829.
Classified as: phagocytosis pathway; apoptosis fated cell; apoptotic cell death pathway

Programmed cell death (PCD), or apoptosis, is an integral component of C. elegans development. During development, 131 cells are fated to die by apoptosis. PCD is easily observed with Nomarski optics in the C. elegans embryo; the nucleus of the apoptotic cell becomes refractile, resembling a flat button, making C. elegans an easy model for following apoptotic cell death. PCD in C. elegans can be divided into three main phases (with participating genes): specification of which cells should live or die (ces-1, ces-2, in general); activation of the cell killing machinery (egl-1, ced-9, ced-4 and ced-3); and an execution phase where the dying cell is dismantled and removed through phagocytosis (ced-1,-2,-5,-6,-7,-10 and-12), which occurs in concert with apoptotic DNA degradation (cps-6, nuc-1). Molecular and biochemical studies in C. elegans revealed programmed cell death mechanisms conserved in humans. The regulatory pathway that controls cell death is composed of conserved cell death activators and inhibitors: EGL-1 and BH3-domain-only proteins, CED-9 and Bcl-2, CED-4 and Apaf-1, and CED-3 and caspases, in nematodes and mammals, respectively. Further the degradation of chromosomal DNA involves a mitochondrial proapoptotic endonuclease: endonuclease G (EndoG), and AIF in mammals and their orthologs CPS-6 and WAH-1 in worms.

Steps of the pathway:
- EGL-1 binds EGL-1:CED-9 complex (In cells that are doomed to die, the death initiator EGL-1 binds to CED-9, causes a major CED-9 conformational change, and triggers the disassociation of CED-4 from CED-9.; PMID 18061982)
- TRA-1 inhibits EGL-1
- CED-9 binds CED-9
- CED-4 leads to CED-4 (Released CED-4 proteins translocate to perinuclear membranes and undergo oligomerization, which brings two CED-3 proenzymes to close proximity.; PMID 18061982)
- CED-4 stimulates CED-3
- CED-3 inhibits CED-4:CED-9 complex (dashed line)
- CED-3 is converted to Active CED-3 Protease
- Active CED-3 Protease leads to ?
- ? leads to CED-7/ABC1
- CES-2 inhibits CES-1
- CES-1 inhibits EGL-1
- CED-1/SREC? leads to CED-6
- CED-6 -- actin polymerization
- CED-6 leads to (CED-10/Rac1, CED-5/DOCK180, CED-2/CrkII)
- (CED-10/Rac1, CED-5/DOCK180, CED-2/CrkII) leads to actin polymerization
- CED-7 leads to CED-6
- (CED-10/Rac1, CED-5/DOCK180, CED-2/CrkII, PSR-1?) leads to (CED-10/Rac1, CED-5/DOCK180, CED-2/CrkII)

Also drawn, without a connecting line: CRN-1 [nucleus]; CRN-4 [nucleus]; CPS-6 [nucleus]; CRN-5 [nucleus]; WAH-1 [nucleus]; CYP-13 (cyp-13A1) [nucleus]; NUC-1 [nucleus]; CRN-6 [nucleus]; CRN-2 [nucleus]; CRN-3 [nucleus]; CED-3; CED-12

Gene products (29): crn-1, cyp-13A1, ced-12, crn-4, wah-1, crn-5, cps-6, eor-2, tra-1, ced-4, ced-9, ced-10, ced-5, eor-1, ces-1, hlh-2, ces-2, hlh-3, egl-1, ced-6, ced-1, ced-2, ced-3, ced-7, psr-1, nuc-1, crn-6, crn-2, crn-3

Diagram labels: KILLING PHASE; SPECIFICATION PHASE; Nucleus; Cell targetted for death; Integrins?; Engulfing Cell; EXECUTION PHASE: Corpse engulfment
References:
- Conradt B et al. (2005) Programmed cell death. WormBook. PMID 18061982
- Gumienny TL et al. (2001) How the worm removes corpses: the nematode C. elegans as a model system to study engulfment. Cell Death Differ. PMID 11536006